Curated chemical-gene interactions, Comparative Toxicogenomics Database
Organism: Homo sapiens

The compound results in increased expression of protein:
- NOS2, SOD2 (PMID 24964743)
- KLF2 (PMID 18192240)

The compound results in decreased expression of mRNA:
- CCL2, F3 (PMID 18192240)

The compound results in increased expression of mRNA:
- KLF2 (PMID 18192240)

The compound affects the localization of protein:
- RHOA (PMID 16740276)

The compound results in decreased expression of protein:
- TFRC (PMID 24964743)

Interactions in context:
- the compound inhibits the reaction [Hydrocortisone results in increased localization of CDH5 protein] (PMID 25763180)
- the compound inhibits the reaction [Hydrocortisone results in increased localization of CTNNB1 protein] (PMID 25763180)
- the compound promotes the reaction [Lipopolysaccharides results in increased secretion of IL18 protein] (PMID 27377765)
- the compound promotes the reaction [Lipopolysaccharides results in increased secretion of IL1B protein] (PMID 27377765)
- [the compound results in decreased expression of TFRC protein] which results in decreased uptake of Iron (PMID 24964743)
- N-(3-(aminomethyl)benzyl)acetamidine inhibits the reaction [the compound results in decreased expression of TFRC protein] (PMID 24964743)
- the compound inhibits the reaction [Hydrocortisone results in increased localization of TJP1 protein] (PMID 25763180)

Effects on cell and tissue processes:
- Cycloheximide inhibits the reaction [the compound results in increased apoptotic process], in Umbilical Veins, Endothelial Cells, Cells, Cultured (PMID 11839765)
- the compound promotes the reaction [TNF protein results in increased apoptotic process], in Umbilical Veins, Endothelial Cells, Cells, Cultured (PMID 16740276)
- the compound results in increased apoptotic process, in Umbilical Veins, Endothelial Cells, Cells, Cultured (PMID 11839765, 16740276)
- the compound results in increased apoptotic process, in Joint Capsule, Fibroblasts (PMID 18203325)
- the compound results in increased apoptotic process, in Bone Marrow, Plasma Cells, Cells, Cultured (PMID 12406088)
- the compound results in increased apoptotic process, in Thyroid Gland, Cell Line, Tumor (PMID 12933658)
- [the compound co-treated with Vorinostat] results in increased cell death, in Pancreas, Cell Line, Tumor (PMID 18025282)
- [the compound co-treated with S63845] results in decreased cellular metabolic process, in Plasma Cells, Cell Line, Tumor (PMID 37956312)
- [the compound co-treated with venetoclax] results in decreased cellular metabolic process, in Plasma Cells, Cell Line, Tumor (PMID 37956312)
- the compound results in decreased iron ion transport, in Breast, Cell Line, Tumor (PMID 24964743)
- N-(3-(aminomethyl)benzyl)acetamidine inhibits the reaction [the compound results in decreased iron ion transport], in Breast, Cell Line, Tumor (PMID 24964743)
- the compound results in increased positive regulation of cell death, in Breast, Cell Line, Tumor (PMID 24964743)
- the compound results in decreased protein prenylation, in THP-1 Cells (PMID 27377765)
- the compound results in decreased protein prenylation, in Blood, Leukocytes, Mononuclear (PMID 27377765)

Compound: GGTI 298 (MeSH C102521)
